EAF1
Organism: Homo sapiens
Identifier: Q96JC9
Protein name: ELL-associated factor 1

Regulation collected from pathway and interaction resources:
- TFPT (TCF3 fusion partner) regulates transcription of EAF1 [TRRUST; PMID 17395368]
- Binding partners, no direction known: ELL2 [HINT, HPRD, HuRI, IntAct; PMID 21729782, 33961781, 34265249, 11418481, 32296183]; ELL3 [HINT, HuRI, IntAct; PMID 21729782, 33961781, 32296183]; GTF2H1 [HuRI, IntAct; PMID 32296183]; GTF2H4 [HuRI, IntAct; PMID 32296183]; HOMER3 [HuRI, IntAct; PMID 21516116, 25416956, 32296183]; PSME3 [HuRI, IntAct; PMID 21516116, 25416956, 27107012, 32296183]; TLE5 [InnateDB, IntAct; PMID 25416956, 32814053]

Intercellular roles and location: intracellular